Neutrophil apoptosis
Specialized pro-resolving mediators in neutrophil apoptosis regulation: unlocking novel therapeutic potential in kidney diseases. Yi Kang, et al. Front Immunol. 2025;16(NA). PMC12119277, F2

Mechanism of neutrophil apoptosis. This figure depicts both the extrinsic and intrinsic apoptotic pathways. In the extrinsic pathway, death receptors are triggered by external lethal signals, resulting in the activation of pro-caspase-8, which is then converted into active caspase-8. Activated caspase-8, on one hand, directly activates caspase-3, and on the other hand, cleaves BID protein into tBID. Simultaneously, NADPH oxidase is activated to generate ROS, which further activate caspase-3 and CAD. In the intrinsic pathway, intrinsic lethal stimuli activate BH3-only proteins, a process which is inhibited by BCL-2, BCL-XL, and MCL1. BH3-only proteins activate BAX and BAK, resulting in MOMP and the release of cytochrome C. The released cytochrome C binds to APAF1, forming the apoptosome, which then activates procaspase-9 into caspase-9. This process is inhibited by XIAP, while SMAC counteracts XIAP. Ultimately, caspase-9 activates caspase-3, triggering apoptosis. Both pathways ultimately execute the apoptosis program through the activation of effector caspase-3, illustrating the complex regulatory network of the apoptosis signaling pathway. CAD: Caspase-activated DNase; ROS, Reactive oxygen species; XIAP, X-linked Inhibitor of Apoptosis Protein; tBID, truncated BID; ΔΨm, mitochondrial membrane potential; APAF1, Apoptotic protease activating factor 1; MOMP, mitochondrial outer membrane permeabilization; SMAC, Second mitochondria-derived activator of caspases. This Figure adapted from Ona (2020); created with BioRender (biorender.com)

Automatic matches of the figure's words to Homo sapiens gene names (unchecked): MCL1, BID, BAX, APAF1, XIAP
